Pathway: IMP biosynthesis via de novo pathway
Organism: Actinobacillus pleuropneumoniae serotype 3 (strain JL03)

Class: Purine metabolism

Sub-pathway: N(2)-formyl-N(1)-(5-phospho-D-ribosyl)glycinamide from N(1)-(5-phospho-D-ribosyl)glycinamide (formate route)
Step 1 of 1: Formate-dependent phosphoribosylglycinamide formyltransferase, gene purT (APJL_1125), UniProt B0BQ46, EC 6.3.1.21
  N(1)-(5-phospho-beta-D-ribosyl)glycinamide + formate + ATP => N(2)-formyl-N(1)-(5-phospho-beta-D-ribosyl)glycinamide + ADP + phosphate + H(+) [RHEA:24829]
  Evidence for the pathway: by sequence model

Sub-pathway: 5-amino-1-(5-phospho-D-ribosyl)imidazole from N(2)-formyl-N(1)-(5-phospho-D-ribosyl)glycinamide
Step 2 of 2: Phosphoribosylformylglycinamidine cyclo-ligase, gene purM (APJL_1109), UniProt B0BQ30, EC 6.3.3.1
  2-formamido-N(1)-(5-O-phospho-beta-D-ribosyl)acetamidine + ATP = 5-amino-1-(5-phospho-beta-D-ribosyl)imidazole + ADP + phosphate + H(+) [RHEA:23032]
  Location: Cytoplasm
  Evidence for the pathway: by sequence model
